Relations of Homo sapiens MIR374B in Comparative Toxicogenomics Database, through Pathway Commons

MIR374B is affected by (-)-citrinin [PMID 30428381]; 17beta-hydroxy-5alpha-androstan-3-one [PMID 25846647]; 2,3,7,8-tetrachlorodibenzodioxine [PMID 30096437]; Lactic Acid [PMID 30851411]; Licochalcone B [PMID 33647349]; benzo[a]pyrene [PMID 22048643]; butanal [PMID 26079696]; doxorubicin [PMID 26842497]; formaldehyde [PMID 21147603]; ochratoxin A [PMID 30428381]; rifampicin [PMID 24552687]; sodium arsenite [PMID 28972549].